A compound

[Properties]
* Formula: C9H14N4O5S
* Exact mass: 290.0685
* Mol weight: 290.30

[Reactions]
* L-Histidine + L-Cysteine + Oxygen <=> this compound + H2O (R11015, EC 1.14.99.52)

This compound is S-(L-Histidin-5-yl)-L-cysteine S-oxide.
KEGG compound C20993

[Cross-references]
* PubChem: 254741451
